Relations of Homo sapiens UTP25 in Comparative Toxicogenomics Database, through Pathway Commons
Pathway Commons computed the links between genes from records about chemicals. Many just mean that two genes share a chemical or a treatment in the cited papers.

UTP25 has its expression controlled by NOG [PMID 27188386].
UTP25 is affected by 1-chloro-2,4-dinitrobenzene; 17beta-estradiol [PMID 31614463]; Arsenic [PMID 21291286]; Selenium [PMID 19244175]; Vitamin E [PMID 19244175]; all-trans-retinoic acid [PMID 33167477]; aristolochic acid A [PMID 33212167]; arsenite(3-) [PMID 23974009]; benzo[a]pyrene [PMID 27901495]; benzo[a]pyrene diol epoxide I [PMID 26238291]; bisphenol A [PMID 20678512]; cisplatin [PMID 27594783]; crocidolite asbestos [PMID 18687144]; cyclosporin A [PMID 20106945, 25562108]; dorsomorphin [PMID 27188386]; doxorubicin [PMID 29803840]; ethyl methanesulfonate [PMID 23649840]; hydrogen peroxide [PMID 20044591]; lead(0) [PMID 19921347]; leflunomide [PMID 28988120]; melphalan [PMID 22363485]; paracetamol [PMID 21420995, 33387578]; perfluorononanoic acid [PMID 32588087]; phenylmercury acetate [PMID 26272509, 27188386]; potassium chromate [PMID 22714537].
UTP25 is affected by ribonucleotide; sunitinib [PMID 31533062]; tert-butyl hydroperoxide [PMID 15336504]; tungsten molecular entity [PMID 28666766]; urethane [PMID 28818685]; valproic acid [PMID 19136453, 21427059, 23179753, 25979313, 27188386, 29154799].